Organism: Homo sapiens
Source: iPTMnet

Substrates (phosphorylation sites) (1):
- EIF2S1 (eukaryotic translation initiation factor 2 subunit alpha): S52 (HPRD); S49 (SIGNOR); S52 (SIGNOR); PMID 10542257, 1677563, 9819435, 10563826, 3352609, 11041858

Enzyme: EIF2AK1 (eukaryotic translation initiation factor 2 alpha kinase 1)
